A biochemical reaction

Equation
gamma-L-Glutamyl-S-(hercyn-2-yl)-L-cysteine S-oxide + H2O <=> S-(Hercyn-2-yl)-L-cysteine S-oxide + L-Glutamate

Compounds
* H2O (C00001, H2O)
* L-Glutamate (C00025, C5H9NO4)
* S-(Hercyn-2-yl)-L-cysteine S-oxide (C20994, C12H21N4O5S)
* gamma-L-Glutamyl-S-(hercyn-2-yl)-L-cysteine S-oxide (C20995, C17H28N5O8S)

Substrate-product pairs
* S-(Hercyn-2-yl)-L-cysteine S-oxide / gamma-L-Glutamyl-S-(hercyn-2-yl)-L-cysteine S-oxide (RC00064)
* L-Glutamate / gamma-L-Glutamyl-S-(hercyn-2-yl)-L-cysteine S-oxide (RC00090)

Pathways
* Histidine metabolism (map00340)
* Metabolic pathways (map01100)

Name of this reaction: S-gamma-glutamyl hercynylcysteine S-oxide amidohydrolase
KEGG reaction R11021

Enzymes
* gamma-glutamyl hercynylcysteine S-oxide hydrolase (EC 3.5.1.118)

Orthologs
* gamma-glutamyl hercynylcysteine S-oxide hydrolase (egtC, K07008)

Cross-references
* RHEA: 42687
